[3H]darifenacin
Type: synthetic organic

Targets:
M1 receptor [CHRM1] (antagonist, selective; pKd 8.8; human; PMID 9029489)
M3 receptor [CHRM3] (antagonist, selective; pKd 9.5; human; PMID 9029489)